Reactive Oxygen Species
Bradysia odoriphaga, Comparative Toxicogenomics Database, MeSH D017382

Interactions in context:
- GSTD2 protein inhibits the reaction [Chlorpyrifos results in increased abundance of Reactive Oxygen Species] (PMID 31411878)
- GSTD2 protein inhibits the reaction [clothianidin results in increased abundance of Reactive Oxygen Species] (PMID 31411878)
